Ufm1 Dmel (basic annaton)
GO-CAM causal activity model. Organism: Drosophila melanogaster.

Activities:
1. protein tag activity, enabled by Ufm1 [direct assay: PMID 37086384]
   occurs in: cytosol [PMID 37086384]
   part of: protein ufmylation [PMID 37086384]

Gene products: Ufm1